N-acetyl-L-aspartyl-L-glutamyl-L-glutamate(in) + ATP + H2O = N-acetyl-L-aspartyl-L-glutamyl-L-glutamate(out) + ADP + phosphate + H(+)
Rhea reaction RHEA:66732

Left side:
- N-acetyl-L-aspartyl-L-glutamyl-L-glutamate [Ac-Asp-Glu-Glu(4−)] (inside): CHEBI:76935; formula C16H19N3O11, charge -4; SMILES CC(=O)N[C@@H](CC(=O)[O-])C(=O)N[C@@H](CCC(=O)[O-])C(=O)N[C@@H](CCC(=O)[O-])C(=O)[O-]
- ATP [ATP(4−)]: CHEBI:30616; formula C10H12N5O13P3, charge -4; SMILES Nc1ncnc2c1ncn2[C@@H]1O[C@H](COP(=O)([O-])OP(=O)([O-])OP(=O)([O-])[O-])[C@@H](O)[C@H]1O
- H2O [water]: CHEBI:15377; formula H2O, charge 0; SMILES O
Right side:
- N-acetyl-L-aspartyl-L-glutamyl-L-glutamate [Ac-Asp-Glu-Glu(4−)] (outside): CHEBI:76935; formula C16H19N3O11, charge -4; SMILES CC(=O)N[C@@H](CC(=O)[O-])C(=O)N[C@@H](CCC(=O)[O-])C(=O)N[C@@H](CCC(=O)[O-])C(=O)[O-]
- ADP [ADP(3−)]: CHEBI:456216; formula C10H12N5O10P2, charge -3; SMILES Nc1ncnc2c1ncn2[C@@H]1O[C@H](COP(=O)([O-])OP(=O)([O-])[O-])[C@@H](O)[C@H]1O
- phosphate [hydrogenphosphate]: CHEBI:43474; formula HO4P, charge -2; SMILES O=P([O-])([O-])O
- H(+) [hydron]: CHEBI:15378; formula H, charge 1; SMILES [H+]
Reaction SMILES (left to right): CC(=O)N[C@@H](CC(=O)[O-])C(=O)N[C@@H](CCC(=O)[O-])C(=O)N[C@@H](CCC(=O)[O-])C(=O)[O-].NC1=NC=NC2=C1N=CN2[C@@H]1O[C@H](COP(=O)([O-])OP(=O)([O-])OP(=O)([O-])[O-])[C@@H](O)[C@H]1O.[H]O[H]>>CC(=O)N[C@@H](CC(=O)[O-])C(=O)N[C@@H](CCC(=O)[O-])C(=O)N[C@@H](CCC(=O)[O-])C(=O)[O-].NC1=NC=NC2=C1N=CN2[C@@H]1O[C@H](COP(=O)([O-])OP(=O)([O-])[O-])[C@@H](O)[C@H]1O.O=P([O-])([O-])O.[H+]
Status: approved, transport across a membrane, chemically balanced.

Enzymes curated in Swiss-Prot (3 proteins, 3 organisms):
- Homo sapiens (Human): ABCC5, ATP-binding cassette sub-family C member 5 (O15440; physiological direction left-to-right; experimental; PMID:26515061)
- Mus musculus (Mouse): Abcc5, ATP-binding cassette sub-family C member 5 (Q9R1X5; physiological direction left-to-right; by similarity)
- Rattus norvegicus (Rat): Abcc5, ATP-binding cassette sub-family C member 5 (Q9QYM0; physiological direction left-to-right; by similarity)

Literature: PMID:26515061
